protein N-glycosylation initial phase (eukaryotic)

Organism: Arabidopsis thaliana
Source: AraCyc PMN 17

Steps:
1. a dolichyl phosphate + UDP-N-acetyl-α-D-glucosamine => N-acetyl-α-D-glucosaminyl-diphosphodolichol + UMP (EC 2.7.8.15; 2.7.8.15-RXN)
   enzyme: UDP-N-acetylglucosamine:dolichyl-phosphate N-acetylglucosaminephosphotransferase, encoded by AT2G41490
   enzyme: UDP-N-acetylglucosamine--dolichyl-phosphate N-acetylglucosaminephosphotransferase, encoded by AT3G57220
2. N-acetyl-α-D-glucosaminyl-diphosphodolichol + UDP-N-acetyl-α-D-glucosamine => N-acetyl-β-D-glucosaminyl-(1→4)-N-acetyl-α-D-glucosaminyl-diphosphodolichol + H+ + UDP (EC 2.4.1.141; 2.4.1.141-RXN)
   enzyme: N-acetylglucosaminyldiphosphodolichol N-acetylglucosaminyltransferase, encoded by AT4G16710
3. N-acetyl-β-D-glucosaminyl-(1→4)-N-acetyl-α-D-glucosaminyl-diphosphodolichol + GDP-α-D-mannose => β-D-Man-(1→4)-β-D-GlcNAc-(1→4)-α-D-GlcNAc-diphosphodolichol + H+ + GDP (EC 2.4.1.142; 2.4.1.142-RXN)
   enzyme: chitobiosyldiphosphodolichol beta-mannosyltransferase, encoded by AT1G16570
4. β-D-Man-(1→4)-β-D-GlcNAc-(1→4)-α-D-GlcNAc-diphosphodolichol + GDP-α-D-mannose => α-D-Man-(1→3)-β-D-Man-(1→4)-β-D-GlcNAc-(1→4)-α-D-GlcNAc-diphosphodolichol + H+ + GDP (EC 2.4.1.132; RXN-5462)
   enzyme: GDP-Man:Man1GlcNAc2-PP-dolichol alpha-1,3-mannosyltransferase, encoded by AT1G78800
5. α-D-Man-(1→3)-β-D-Man-(1→4)-β-D-GlcNAc-(1→4)-α-D-GlcNAc-diphosphodolichol + GDP-α-D-mannose => α-D-Man-(1→3)-[α-D-Man-(1→6)]-α-D-Man-(1→4)-β-D-GlcNAc-(1→4)-α-D-GlcNAc-diphosphodolichol + H+ + GDP (EC 2.4.1.257; RXN-5463)
   enzyme: GDP-Man:Man2GlcNAc2-PP-dolichol alpha-1,6-mannosyltransferase, encoded by AT1G78800
6. α-D-Man-(1→3)-[α-D-Man-(1→6)]-α-D-Man-(1→4)-β-D-GlcNAc-(1→4)-α-D-GlcNAc-diphosphodolichol + 2 GDP-α-D-mannose => α-D-Man-(1→2)-α-D-Man-(1→2)-α-D-Man-(1→3)-[α-D-Man-(1→6)]-β-D-Man-(1→4)-β-D-GlcNAc-(1→4)-α-D-GlcNAc-diphosphodolichol + 2 GDP + 2 H+ (EC 2.4.1.131; RXN-5464)
   enzyme: GDP-Man:Man3GlcNAc2-PP-dolichol alpha-1,2-mannosyltransferase, encoded by AT2G40190
7. α-D-Man-(1→2)-α-D-Man-(1→2)-α-D-Man-(1→3)-[α-D-Man-(1→6)]-β-D-Man-(1→4)-β-D-GlcNAc-(1→4)-α-D-GlcNAc-diphosphodolichol [in] => α-D-Man-(1→2)-α-D-Man-(1→2)-α-D-Man-(1→3)-[α-D-Man-(1→6)]-β-D-Man-(1→4)-β-D-GlcNAc-(1→4)-α-D-GlcNAc-diphosphodolichol [out] (RXN-16592)
   no enzyme is linked to this step in the database
8. GDP-α-D-mannose + a dolichyl phosphate => a dolichyl β-D-mannosyl phosphate + GDP (EC 2.4.1.83; 2.4.1.83-RXN)
   enzyme: dolichol phosphate mannose synthase, encoded by AT1G20575.1. Note: DPMS1 appears to be a catalytic subunit of the heterotrimeric dolichol phosphate mannose synthase in Arabidopsis thaliana col. It shares conserved residues Tyr-12, Asp-44, Asp-97, and Arg-212 that are crucial for the activity of functional homologs of DPMS1 in humans and S.cerevisiae [PMID 21558543, 16549409, 18387370]. This enzyme cannot act alone in vitro but must be co-expressed both with DPMS2 and DPMS3 [PMID 21558543].
9. a dolichyl β-D-mannosyl phosphate [in] => a dolichyl β-D-mannosyl phosphate [out] (RXN-16594)
   no enzyme is linked to this step in the database
10. α-D-Man-(1→2)-α-D-Man-(1→2)-α-D-Man-(1→3)-[α-D-Man-(1→6)]-β-D-Man-(1→4)-β-D-GlcNAc-(1→4)-α-D-GlcNAc-diphosphodolichol + a dolichyl β-D-mannosyl phosphate => α-D-Man-(1→2)-α-D-Man-(1→2)-α-D-Man-(1→3)-[α-D-Man-(1→3)-α-D-Man-(1→6)]-β-D-Man-(1→4)-β-D-GlcNAc-(1→4)-α-D-GlcNAc-diphosphodolichol + a dolichyl phosphate + H+ (EC 2.4.1.258; RXN-5466)
   enzyme: dolichyl-P-Man:Man5GlcNAc2-PP-dolichol alpha-1,3-mannosyltransferase, encoded by AT2G47760
   follows step 7
11. α-D-Man-(1→2)-α-D-Man-(1→2)-α-D-Man-(1→3)-[α-D-Man-(1→3)-α-D-Man-(1→6)]-β-D-Man-(1→4)-β-D-GlcNAc-(1→4)-α-D-GlcNAc-diphosphodolichol + a dolichyl β-D-mannosyl phosphate => α-D-Man-(1→2)-α-D-Man-(1→2)-α-D-Man-(1→3)-[α-D-Man-(1→2)-α-D-Man-(1→3)-α-D-Man-(1→6)]-β-D-Man-(1→4)-β-D-GlcNAc-(1→4)-α-D-GlcNAc-diphosphodolichol + a dolichyl phosphate + H+ (EC 2.4.1.259; RXN-5467)
   enzyme: dolichyl-P-Man:Man6GlcNAc2-PP-dolichol alpha-1,2-mannosyltransferase, encoded by AT5G14850, AT1G16900
12. α-D-Man-(1→2)-α-D-Man-(1→2)-α-D-Man-(1→3)-[α-D-Man-(1→2)-α-D-Man-(1→3)-α-D-Man-(1→6)]-β-D-Man-(1→4)-β-D-GlcNAc-(1→4)-α-D-GlcNAc-diphosphodolichol + a dolichyl β-D-mannosyl phosphate => α-D-Man-a-(1→2)-α-D-Man-(1→2)-α-D-Man-(1→3)-[α-D-Man-(1→2)-α-D-Man-(1→3)-[α-D-Man-(1→6)]-α-D-Man-(1→6)]-β-D-Man-(1→4)-β-D-GlcNAc-(1→4)-α-D-GlcNAc-diphosphodolichol + a dolichyl phosphate + H+ (EC 2.4.1.260; RXN-5468)
   enzyme: dolichyl-P-Man:Man7GlcNAc2-PP-dolichol alpha-1,6-mannosyltransferase, encoded by AT1G02145
13. α-D-Man-a-(1→2)-α-D-Man-(1→2)-α-D-Man-(1→3)-[α-D-Man-(1→2)-α-D-Man-(1→3)-[α-D-Man-(1→6)]-α-D-Man-(1→6)]-β-D-Man-(1→4)-β-D-GlcNAc-(1→4)-α-D-GlcNAc-diphosphodolichol + a dolichyl β-D-mannosyl phosphate => α-D-Man-(1→2)-α-D-Man-(1→2)-α-D-Man-(1→3)-[α-D-Man-(1→2)-α-D-Man-(1→3)-[α-D-Man-(1→2)-α-D-Man-(1→6)]-α-D-Man-(1→6)]-β-D-Man-(1→4)-β-D-GlcNAc-(1→4)-α-D-GlcNAc-diphosphodolichol + a dolichyl phosphate + H+ (EC 2.4.1.261; RXN-5469)
   enzyme: dolichyl-P-Man:Man8GlcNAc2-PP-dolichol alpha-1,2-mannosyltransferase, encoded by AT5G14850, AT1G16900
14. a dolichyl phosphate + UDP-α-D-glucose => a dolichyl β-D-glucosyl phosphate + UDP (EC 2.4.1.117; 2.4.1.117-RXN)
   enzyme: dolichyl-phosphate beta-glucosyltransferase, encoded by AT2G39630
15. a dolichyl β-D-glucosyl phosphate [in] => a dolichyl β-D-glucosyl phosphate [out] (RXN-16593)
   no enzyme is linked to this step in the database
16. α-D-Man-(1→2)-α-D-Man-(1→2)-α-D-Man-(1→3)-[α-D-Man-(1→2)-α-D-Man-(1→3)-[α-D-Man-(1→2)-α-D-Man-(1→6)]-α-D-Man-(1→6)]-β-D-Man-(1→4)-β-D-GlcNAc-(1→4)-α-D-GlcNAc-diphosphodolichol + a dolichyl β-D-glucosyl phosphate => α-D-Glc-(1→3)-α-D-Man-(1→2)-α-D-Man-(1→2)-α-D-Man-(1→3)-[α-D-Man-(1→2)-α-D-Man-(1→3)-[α-D-Man-(1→2)-α-D-Man-(1→6)]-α-D-Man-(1→6)]-β-D-Man-(1→4)-β-D-GlcNAc-(1→4)-α-D-GlcNAc-diphosphodolichol + a dolichyl phosphate + H+ (EC 2.4.1.267; RXN-5470)
   enzyme: dolichyl-P-Glc:Man9GlcNAc2-PP-dolichol alpha-1,3-glucosyltransferase, encoded by AT5G38460
   follows step 13
17. α-D-Glc-(1→3)-α-D-Man-(1→2)-α-D-Man-(1→2)-α-D-Man-(1→3)-[α-D-Man-(1→2)-α-D-Man-(1→3)-[α-D-Man-(1→2)-α-D-Man-(1→6)]-α-D-Man-(1→6)]-β-D-Man-(1→4)-β-D-GlcNAc-(1→4)-α-D-GlcNAc-diphosphodolichol + a dolichyl β-D-glucosyl phosphate => α-D-Glc-(1→3)-α-D-Glc-(1→3)-α-D-Man-(1→2)-α-D-Man-(1→2)-α-D-Man-(1→3)-[α-D-Man-(1→2)-α-D-Man-(1→3)-[α-D-Man-(1→2)-α-D-Man-(1→6)]-α-D-Man-(1→6)]-β-D-Man-(1→4)-β-D-GlcNAc-(1→4)-α-D-GlcNAc-diphosphodolichol + a dolichyl phosphate + H+ (EC 2.4.1.265; RXN-5471)
   enzyme: dolichyl-P-Glc:Glc1Man9GlcNAc2-PP-dolichol alpha-1,3-glucosyltransferase, encoded by AT2G44660
18. α-D-Glc-(1→3)-α-D-Glc-(1→3)-α-D-Man-(1→2)-α-D-Man-(1→2)-α-D-Man-(1→3)-[α-D-Man-(1→2)-α-D-Man-(1→3)-[α-D-Man-(1→2)-α-D-Man-(1→6)]-α-D-Man-(1→6)]-β-D-Man-(1→4)-β-D-GlcNAc-(1→4)-α-D-GlcNAc-diphosphodolichol + a dolichyl β-D-glucosyl phosphate => α-D-Glc-(1→2)-α-D-Glc-(1→3)-α-D-Glc-(1→3)-α-D-Man-(1→2)-α-D-Man-(1→2)-α-D-Man-(1→3)-[α-D-Man-(1→2)-α-D-Man-(1→3)-[α-D-Man-(1→2)-α-D-Man-(1→6)]-α-D-Man-(1→6)]-β-D-Man-(1→4)-β-D-GlcNAc-(1→4)-α-D-GlcNAc-diphosphodolichol + a dolichyl phosphate + H+ (EC 2.4.1.256; RXN-5472)
   enzyme: dolichyl-P-Glc:Glc2Man9GlcNAc2-PP-dolichol alpha-1,2-glucosyltransferase, encoded by AT5G02410
19. α-D-Glc-(1→2)-α-D-Glc-(1→3)-α-D-Glc-(1→3)-α-D-Man-(1→2)-α-D-Man-(1→2)-α-D-Man-(1→3)-[α-D-Man-(1→2)-α-D-Man-(1→3)-[α-D-Man-(1→2)-α-D-Man-(1→6)]-α-D-Man-(1→6)]-β-D-Man-(1→4)-β-D-GlcNAc-(1→4)-α-D-GlcNAc-diphosphodolichol + a [protein]-L-asparagine => a dolichyl pyrophosphate + Glc3Man9GlcNAc2-[protein] [in] + H+ [in] (EC 2.4.99.18; 2.4.1.119-RXN)
   no enzyme is linked to this step in the database

Genes (18): GPT, AT3G57220, AT4G16710, AT1G16570, AT1G78800, LEW3, DPMS1, ALG3, AT5G14850, EBS3, ALG12, AT2G39630, AT5G38460, AT2G44660, ALG10, AT1G19710, DPMS3, DPMS2

Identifier: MANNOSYL-CHITO-DOLICHOL-BIOSYNTHESIS
Pathway class: Protein Glycosylation; Oligosaccharide Biosynthesis
Linked pathways: UDP-N-acetyl-α-D-glucosamine -> UDP-N-acetyl-D-glucosamine biosynthesis II
References: PMID 15336563, 9878760, 11306275, 26398792, 4580884, 10336995, 16878994, 11278778, 15044395, 15987956, 18077451, 9451025, 8472892, 9878828

Summary:
Supporting evidence for this pathway in Arabidopsis thaliana col: This pathway is on the list of Common Viridiplantae Pathways (CVP) generated for the COMET project, which includes pathways that are thought to be present in all or most Viridiplantae species including algae. All UPP pathways are automatically imported into databases regardless of Pathologic predictions. Summary from MetaCyc: General Background Protein glycosylation is an important process found in all kingdoms of life. N-glycosylation is found in eukaryotes and archaea, and very rarely in bacteria. During this process certain oligosaccharides are attached to an asparagine residue in the polypeptide chain of the target protein. In eukaryotes, the nascent proteins that are synthesized by membrane-bound ribosomes are translocated across the ER membrane where they acquire the initial carbohydrate chains on specific asparagine residues. These glycoproteins then proceed through the Golgi complex where their oligosaccharides are modified further. N-linked glycosylation in eukaryotes can be divided into the following three stages: (i): the initial synthesis of dolichol phosphate-linked precursor tetradecasaccharides [(glucosyl)3(mannosyl)9-(N-acetylglucosaminyl)2] and their transfer from the dolichol phosphate anchor to newly synthesized polypeptides, where they are attached to the asparagine residues in Asn-X-Ser/Thr sequons. This process occurs on the luminal face of the ER (this pathway). (ii): the trimming of these high-mannose structures by α-glucosidases and α-mannosidases, which occurs in the ER and Golgi complex (see pathway protein N-glycosylation processing phase (endoplasmic reticulum, yeast)). (iii): the synthesis of branched oligosaccharide chains, carried out by Golgi glycosyltransferases (see pathway complex N-linked glycan biosynthesis (vertebrates)). The structure of the tetradecasaccharide precursor is common to most eukaryotes - animals, plants, most fungi, and the protist Euglena gracilis use this tetradecasaccharide precursor, although other protists are konwn to differ in the composition of the precursor [PMID 6088086, 15665075]. The pathway for the biosynthesis of the precursor is highly conserved, even though later processing and elongation steps differ among different organisms. While archaea use different oligosaccharides and use somewhat different dolichol carriers, the archaeal pathway is in general similar to the eukaryotic one, and there is even sequence similarity between some of the eukaryotic, bacterial and arachaeal glycosyltransferases involved in the process [PMID 9878760] (see for example protein N-glycosylation (Methanococcus voltae)). About This Pathway The eukaryotic biosynthetic pathway begins with the phosphorylation of dolichol, followed by stepwise addition of sugar residues to form the product dolichyl-diphosphooligosaccharide. This pathway is of particular interest in humans, because defects in the glycosyltransferases involved lead to congenital disorders of glycosylation. The genetic analysis of this pathway in a model organism, the budding yeast Saccharomyces cerevisiae, has helped to elucidate the molecular basis of these disorders (reviewed in [PMID 11306275]). However, the enzymes that participate in this pathway are found in all eukaryotes [PMID 26398792]. In Saccharomyces cerevisiae, the polyisoprenol dolichol contains 14 to 18 isoprene units, with 15 or 16 as the predominant components ([PMID 4580884], and reviewed in [PMID 9878760]). It is synthesized from farnesyl diphosphate produced by the mevalonate pathway (see trans, trans-farnesyl pyrophosphate biosynthesis and dolichol and dolichyl phosphate biosynthesis). Dolichol can be phosphorylated de novo to dolichyl phosphate by the CTP-mediated dolichol kinase, the product of gene YMR013C [PMID 2657387, 1323123]. Dolichyl phosphate can also be regenerated by other reactions (reviewed in [PMID 9878760]). Dolichyl phosphate is the essential carrier lipid for glycosyl residues. Each of the glycosyl residues is added by a specific glycosyltransferase [PMID 10336995], (in [PMID 15665075, 15044395]), reviewed in [PMID 9878760, 15189166]. The substrate specificity of these enzymes results in a highly ordered assembly of glycosyl residues [PMID 10336995]. In Saccharomyces cerevisiae, Alg (Asparagine-linked glycosylation) mutants of the glycosyltransferases have been isolated and the accumulated dolichyl-diphospho-glycan intermediates analyzed. On the cytosolic side of the endoplasmic reticulum, glycosyltransferase YBR243C adds phospho-N-acetylglucosamine to dolichol-P; G3O-28 and G3O-29 form a complex that adds N-acetylglucosamine [PMID 16100113, 16100110, 15615718]; YBR110W adds the first mannose residue; YGL065C adds the second and third mannose residues [PMID 16878994]; and YNL048W adds the fourth and fifth mannose residues [PMID 16878994], creating the (mannosyl)5-(N-acetylglucosaminyl)2-diphosphodolichol intermediate [PMID 11278778], (reviewed in [PMID 9878760]). There is evidence that YBR110W, YGL065C and YNL048W are physically associated in oligomeric complexes, suggesting a possible regulatory mechanism [PMID 15044395]. After the fifth mannose residue is added, the dolichol-diphospho-glycan is translocated (flipped) into the lumen of the endoplasmic reticulum by a "flippase". It has been initially thought that the flippase is encoded by the G3O-28923 gene, but that has proven incorrect, and the identity of the flippase is still unknown. Mannosyltransferases in the lumen of the endoplasmic reticulum, YBL082C, YNL219C, and YNR030W use dolichyl β-D-mannosyl phosphate, synthesized by the product of gene YPR183W, as a sugar donor to add other mannose residues. Also in the lumen of the endoplasmic reticulum, dolichyl β-D-glycosyl phosphate, synthesized by YPL227C, is the sugar donor to add the three glucose residues via YOR002W, YOR067C, and YGR227W ([PMID 15987956] and reviewed in [PMID 9878760]). Note that the seven sugars added outside the ER are nucleoside-activated, while the seven sugars added inside the lumen are derived from individually charged and flipped phosphodolichol carriers. This core lipid-linked oligosaccharide, (glucosyl)3(mannosyl)9-(N-acetylglucosaminyl)2-diphosphodolichol (dolichyl diphosphooligosaccharide), is then transferred by the oligosaccharyl transferase complex (OST) to asparagine residues within the recognition sequence asparagine-x-threonine/serine (N-X-T/S) on nascent polypeptides [PMID 9405463, 11580295]. During the transfer a dolichyl pyrophosphate is released in the lumen of the endoplasmic reticulum, where it is cleaved by a dolichyl diphosphate phosphatase to a dolichyl phosphate. Mechanisms for recycling of this dolichyl phosphate have been proposed [PMID 18077451]. In higher eukaryotes, further processing of the glycosylated, nascent polypeptide by enzymatic glucose addition and removal serves as a quality control mechanism for improperly folded proteins in the endoplasmic reticulum, although this mechanism appears to be modified in Saccharomyces cerevisiae [PMID 9451025]. Final glycosylation of properly folded proteins occurs in the Golgi (reviewed in [PMID 8472892]). In Saccharomyces cerevisiae, expression of the alg genes may also have a role in regulation of the cell cycle (reviewed in [PMID 9878828]).
